GABA Regulation of Burst Firing in Hippocampal Astrocyte Neural Circuit: A Biophysical Model
GABA Regulation of Burst Firing in Hippocampal Astrocyte Neural Circuit: A Biophysical Model. Junxiu Liu, et al. Front Cell Neurosci. 2019;13:335. PMC6664076, F2

Signaling pathways of the tripartite synapse where for high fpostTCICR is reached and hence the Ca2+ oscillation and the Glu (e-SP) pathway ceases causing PR to fall and the plasticity window shuts: PR also falls due to the increase in the 2-AG (DSE) pathway. Under this condition the level of neurotransmitter in the cleft falls to baseline and fpost diminishes.
